EC 1.14.19.73: (S)-nandinine synthase

Reaction catalysed:
- (S)-scoulerine + reduced [NADPH--hemoprotein reductase] + O2 = (S)-nandinine + oxidized [NADPH--hemoprotein reductase] + 2 H2O + H(+)
Other names: CYP719A3
Comments:
- A cytochrome P450 (heme-thiolate) enzyme found in plants.
- The enzyme catalyzes an oxidative reaction that does not incorporate oxygen into the product.
- Forms the methylenedioxy bridge of the protoberberine alkaloid (S)-nandinine by the oxidative ring closure of adjacent phenolic and methoxy groups of (S)-scoulerine. cf. EC 1.14.19.65, which catalyzes a similar reaction at the other side of the (S)-scoulerine molecule, forming (S)-cheilanthifoline.
- Formerly EC 1.14.21.12.
Class: Oxidoreductases (EC 1.-.-.-) > Acting on paired donors, with incorporation or reduction of molecular oxygen. The oxygen incorporated need not be derived from O2 (EC 1.14.-.-) > With oxidation of a pair of donors resulting in the reduction of molecular oxygen to two molecules of water (EC 1.14.19.-)
Rhea reactions: (S)-scoulerine + reduced [NADPH--hemoprotein reductase] + O2 = (S)-nandinine + oxidized [NADPH--hemoprotein reductase] + 2 H2O + H(+) (RHEA:50364)
Cofactors recorded on its proteins: heme (2)
Pathways recorded on its proteins:
- Alkaloid biosynthesis (1)

Swiss-Prot proteins (2 in 2 organisms):
- Argemone mexicana (Mexican prickly poppy): CYP719A13 (B1NF19)
- Eschscholzia californica (California poppy): CYP719A3 (Q50LH4)
